MYO1C (Homo sapiens): relations recorded in Comparative Toxicogenomics Database
Pathway Commons computed the links between genes from records about chemicals. Many just mean that two genes share a chemical or a treatment in the cited papers.

MYO1C has its expression controlled by INS [PMID 28628672].
MYO1C is affected by 2,2',4,4'-Tetrabromodiphenyl ether [PMID 31675489]; 2,4-dibromophenyl 2,4,6-tribromophenyl ether [PMID 31675489]; 3,3',5,5'-tetrabromobisphenol A [PMID 31675489]; 3-isobutyl-1-methyl-7H-xanthine [PMID 28628672]; 4,4'-sulfonyldiphenol [PMID 28628672]; Aflatoxin B2 alpha [PMID 30157460]; Bisphenol B [PMID 34186270]; FR900359 [PMID 37730182]; acrolein [PMID 32699268]; alpha-pinene [PMID 32699268]; benzo[a]pyrene [PMID 22228805, 22316170, 27901495]; benzo[e]pyrene [PMID 30157460]; benzoates [PMID 29472718]; bisphenol A [PMID 28628672, 31675489]; bisphenol F [PMID 28628672, 34186270]; cadmium atom [PMID 23369406]; caffeine [PMID 35688186]; carbamazepine [PMID 25979313]; cobalt dichloride [PMID 19320972]; cyclosporin A [PMID 25562108]; decabromodiphenyl ether [PMID 31675489]; dexamethasone [PMID 28628672]; doxorubicin [PMID 29385562, 29803840]; entinostat [PMID 27188386]; hydrogen peroxide [PMID 18951874].
MYO1C is affected by indometacin [PMID 28628672]; ivermectin [PMID 32959892]; methapyrilene [PMID 30157460]; naphthoquinone [PMID 23811387]; ozone [PMID 32699268]; paracetamol [PMID 21420995, 26690555, 33387578]; pioglitazone [PMID 32589349]; ribonucleotide; valproic acid [PMID 25979313, 29154799]; volatile organic compound [PMID 32699268].